Glycerophospholipid Metabolism in Limosilactobacillus fermentum ATCC 14931
Subsystem of Koduru2022 - Lactobacillus fermentum ATCC 14931 (BioModels MODEL2210190004), a genome-scale metabolic model of Limosilactobacillus fermentum ATCC 14931. It holds 13 reactions and 11 genes.

- L-Lysine-tRNA (Lys) + 0.01 pg_LFE -> 0.01 lyspg_LFE + tRNA(Lys) in the cytoplasm. lysylphosphatidyl-glycerol synthetase, encoded by COBRAProtein21 [HMPREF0511_RS01040].
- cis-Octadec-2-enoyl-[acyl-carrier-protein] + S-Adenosyl-L-methionine -> S-Adenosyl-L-homocysteine + cyclopropanoyl octadecanoyl-[acyl-carrier protein] + H+ in the cytoplasm. cyclopropane fatty acid synthase (n18:0) (EC 2.1.1.79), encoded by COBRAProtein136 [HMPREF0511_RS03760].
- 0.12 cis-Hexadec-2-enoyl-[acyl-carrier protein] + 0.32 cis-Octadec-2-enoyl-[acyl-carrier-protein] + 0.01 agly3p_LFE + 0.25 cyclopropanoyl octadecanoyl-[acyl-carrier protein] + 0.03 Tetradecanoyl acyl carrier protein + 0.02 Octadecanoyl-ACP (n-C18:0ACP) + 0.26 Hexadecanoyl acyl carrier protein -> acyl carrier protein + 0.01 pa_LFE in the cytoplasm. 1-Acyl-glycerol-3-phosphate acyltransferase (Lb plantarum specific) (EC 2.3.1.51), encoded by COBRAProtein10 [HMPREF0511_RS02270].
- H2O + 0.01 pa_LFE -> 0.01 dag_LFE + Phosphate in the cytoplasm. Phosphatidate phosphatase (EC 3.1.3.4), encoded by COBRAProtein525 [HMPREF0511_RS06855].
- ATP + 0.01 dag_LFE -> ADP + H+ + 0.01 pa_LFE in the cytoplasm. Diacylglycerol kinase (LPL specific) (EC 2.7.1.107), encoded by COBRAProtein16 [HMPREF0511_RS01525] or COBRAProtein18 [HMPREF0511_RS02650] or COBRAProtein17 [HMPREF0511_RS01650].
- 0.12 cis-Hexadec-2-enoyl-[acyl-carrier protein] + 0.32 cis-Octadec-2-enoyl-[acyl-carrier-protein] + 0.25 cyclopropanoyl octadecanoyl-[acyl-carrier protein] + sn-Glycerol 3-phosphate + 0.03 Tetradecanoyl acyl carrier protein + 0.02 Octadecanoyl-ACP (n-C18:0ACP) + 0.26 Hexadecanoyl acyl carrier protein -> acyl carrier protein + 0.01 agly3p_LFE in the cytoplasm. glycerol 3-phosphate acyltransferase (Lb plantarum specific) (EC 2.3.1.15), encoded by COBRAProtein20 [HMPREF0511_RS07440] or COBRAProtein19 [HMPREF0511_RS05660].
- sn-Glycero-3-phosphoethanolamine + H2O -> Ethanolamine + sn-Glycerol 3-phosphate + H+ in the cytoplasm. Glycerophosphodiester phosphodiesterase (Glycerophosphoethanolamine) (EC 3.1.4.46), encoded by COBRAProtein275 [HMPREF0511_RS03430].
- cdpmag_LFE + sn-Glycerol 3-phosphate <-> CMP + H+ + lpg_LFE in the cytoplasm. Phosphatidylglycerol synthase (LPL specific) (EC 2.7.8.5), encoded by COBRAProtein22 [HMPREF0511_RS04770].
- 0.01 cdpdag_LFE + sn-Glycerol 3-phosphate <-> CMP + H+ + 0.01 pgp_LFE in the cytoplasm. Phosphatidylglycerol synthase (LPL specific) (EC 2.7.8.5), encoded by COBRAProtein22 [HMPREF0511_RS04770].
- Glycerophosphoserine + H2O -> sn-Glycerol 3-phosphate + H+ + L-Serine in the cytoplasm. Glycerophosphodiester phosphodiesterase (Glycerophosphoserine) (EC 3.1.4.46), encoded by COBRAProtein275 [HMPREF0511_RS03430].
- Glycerophosphoglycerol + H2O -> sn-Glycerol 3-phosphate + Glycerol + H+ in the cytoplasm. Glycerophosphodiester phosphodiesterase (Glycerophosphoglycerol) (EC 3.1.4.46), encoded by COBRAProtein275 [HMPREF0511_RS03430].
- sn-Glycero-3-phospho-1-inositol + H2O -> sn-Glycerol 3-phosphate + H+ + myo-Inositol in the cytoplasm. Glycerophosphodiester phosphodiesterase (Glycerophosphoinositol) (EC 3.1.4.46), encoded by COBRAProtein275 [HMPREF0511_RS03430].
- S-Adenosyl-L-methionine + Cis-octadec-9-enoyl-[acyl-carrier protein] (n-C18 1) -> S-Adenosyl-L-homocysteine + H+ + stercuACP in the cytoplasm. cyclopropane fatty acid synthase (c19) (EC 2.1.1.79), encoded by COBRAProtein136 [HMPREF0511_RS03760].

Genes: COBRAProtein10, COBRAProtein16, COBRAProtein18, COBRAProtein17, COBRAProtein20, COBRAProtein19, COBRAProtein21, COBRAProtein22, COBRAProtein136, COBRAProtein275, COBRAProtein525